TUBGCP6 (Homo sapiens): relations recorded in Comparative Toxicogenomics Database
This database curates links between chemicals and genes. Its gene-to-gene pairs are inferred by rule, often only because both genes are linked to the same chemical, so the cited papers may not show a direct effect.

TUBGCP6 has its expression controlled by INS [PMID 28628672]; NOG [PMID 27188386].
TUBGCP6 has its state changed by OGA.
TUBGCP6 is affected by (+)-catechin [PMID 24763279]; 3-isobutyl-1-methyl-7H-xanthine [PMID 28628672]; 4,4'-sulfonyldiphenol [PMID 28628672]; acrylamide [PMID 32763439]; atrazine [PMID 22378314]; benzo[a]pyrene [PMID 20106945, 27901495]; cyclosporin A [PMID 25562108]; dexamethasone [PMID 28628672]; disodium selenite [PMID 18175754]; dorsomorphin [PMID 27188386]; enzyme inhibitor [PMID 23301498]; indometacin [PMID 28628672]; methylmercury chloride [PMID 28001369]; mono(2-ethyl-5-oxohexyl) phthalate [PMID 34478338]; quercetin [PMID 21632981]; sodium arsenite [PMID 34032870]; valproic acid [PMID 26272509, 27188386].